SUV39H2 (Homo sapiens): relations recorded in Recon X
Pathway Commons derived these pairs by rule from the database's reactions. Any PMIDs belong to those reactions, and may not test the pair.

SUV39H2 catalyses a step that follows the step catalysed by DOT1L [PMID 14765126]; EHMT1 [PMID 14765126]; EHMT2 [PMID 14765126]; KMT5A [PMID 14765126]; SETD7 [PMID 14765126]; SETDB1 [PMID 14765126]; SETDB2 [PMID 14765126]; SUV39H1 [PMID 14765126].
SUV39H2 catalyses a step that precedes the step catalysed by DOT1L [PMID 14765126]; EHMT1 [PMID 14765126]; EHMT2 [PMID 14765126]; KMT5A [PMID 14765126]; SETD7 [PMID 14765126]; SETDB1 [PMID 14765126]; SETDB2 [PMID 14765126]; SUV39H1 [PMID 14765126].
SUV39H2 controls consumption of Peptidyl-L-lysine [PMID 14765126]; Protein N6,N6-dimethyl-L-lysine [PMID 14765126]; S-adenosyl-L-methionine [PMID 14765126].
SUV39H2 controls production of Protein N6,N6,N6-trimethyl-L-lysine [PMID 14765126]; Protein N6,N6-dimethyl-L-lysine [PMID 14765126]; S-adenosyl-L-homocysteine [PMID 14765126].